# Ptger3, prostaglandin E receptor 3 (subtype EP3) (Mus musculus)

Lipid-related gene in the LIPID MAPS Proteome Database (LMP002698). Gene ID 19218. UniProt Q6PDF2.

Synonyms: EP3; Pgerep3; Ptgerep3
Map Location: 3 H4 3 81.32 cM
GO function: prostaglandin E receptor activity (IDA)
GO process: adenylate cyclase-modulating G-protein coupled receptor signaling pathway (IDA); bicarbonate transport (IMP); fever generation (IDA); phospholipase C-activating G-protein coupled receptor signaling pathway (IDA); positive regulation of cytosolic calcium ion concentration (IDA); positive regulation of urine volume (IMP); response to lipopolysaccharide (IMP)
GO component: integral component of membrane (IEA); plasma membrane (IDA)
Domains: EP3_rcpt_3; G protein-coupled receptor, rhodopsin-like; GPCR, rhodopsin-like, 7TM; Prostaglandin DP receptor; Prostanoid EP3 receptor; Prostanoid receptor